Essential diagnostic and therapeutic pathway for the different stages at diagnosis of NSCLC
Estimated direct costs of non‐small cell lung cancer by stage at diagnosis and disease management phase: A whole‐disease model. Alessandra Buja, et al. Thorac Cancer. 2021 Jan;12(1):13-20. PMC7779199, Figure 1
